Lipopolysaccharide biosynthesis in Parasynechococcus marenigrum (strain WH8102)

Class: Bacterial outer membrane biogenesis

Member: 2-dehydro-3-deoxyphosphooctonate aldolase, gene kdsA (SYNW0180), UniProt Q7U9S3, EC 2.5.1.55
  D-arabinose 5-phosphate + phosphoenolpyruvate + H2O = 3-deoxy-alpha-D-manno-2-octulosonate-8-phosphate + phosphate [RHEA:14053]
  Location: Cytoplasm
  Evidence for the pathway: by sequence model
